INSR (insulin receptor)
Homo sapiens, CollecTRI2

Regulator class: candidate transcription cofactor
Content: signed links from curated resources and from text mining of abstracts (ExTRI2); counts in brackets are statements of an increase or a decrease

Activated targets (142):
- SORBS1 (sorbin and SH3 domain containing 1): ExTRI2; PMID 19251035
- NTRK1 (neurotrophic receptor tyrosine kinase 1): ExTRI2; PMID 27693452
- TFAP2A (transcription factor AP-2 alpha): ExTRI2; PMID 16707431
- NKX6-1 (NK6 homeobox 1): ExTRI2; PMID 24407176
- SRSF10 (serine and arginine rich splicing factor 10): ExTRI2; PMID 25187368
- BGLAP (bone gamma-carboxyglutamate protein): ExTRI2 (2 up, 0 down); PMID 35313683, 20655471
- FN1 (fibronectin 1): ExTRI2 (2 up, 0 down); PMID 23061721
- MMP9 (matrix metallopeptidase 9): ExTRI2; PMID 17234168
- SGK1 (serum/glucocorticoid regulated kinase 1): ExTRI2; PMID 16246546
- DDAH2 (DDAH family member 2, ADMA-independent): ExTRI2; PMID 36395692
- DIO1 (iodothyronine deiodinase 1): ExTRI2 (2 up, 0 down); PMID 27150392
- ARSB (arylsulfatase B): ExTRI2; PMID 37738450
- SLC2A1 (solute carrier family 2 member 1): ExTRI2; PMID 35044446
- UNK (unk zinc finger): ExTRI2; PMID 25210733
- PRL (prolactin): ExTRI2 (4 up, 1 down); PMID 11850117, 1644845, 3047125, 2656248
- SLC2A4 (solute carrier family 2 member 4): ExTRI2 (7 up, 4 down); PMID 35456010, 25536877, 18267303, 33116735, 31825461, 20923959, 26045896, 32821143 and 11 more
- SERPINE1 (serpin family E member 1): ExTRI2 (3 up, 0 down); PMID 8281664, 32821143, 1612205, 8387542, 11423472
- ELN (elastin): ExTRI2; PMID 22236491
- PCK2 (phosphoenolpyruvate carboxykinase 2, mitochondrial): ExTRI2; PMID 27322100
- VEGFA (vascular endothelial growth factor A): ExTRI2 (5 up, 1 down); PMID 16469952, 23698113, 10777488, 27435064, 20154728, 27384998
- SP7 (Sp7 transcription factor): ExTRI2 (2 up, 0 down); PMID 26521058
- RAB10 (RAB10, member RAS oncogene family): ExTRI2; PMID 23804653
- RHOQ (ras homolog family member Q): ExTRI2; PMID 16702775
- PTPN1 (protein tyrosine phosphatase non-receptor type 1): ExTRI2 (2 up, 1 down); PMID 32376199, 29543533, 16507892
- STAT3 (signal transducer and activator of transcription 3): ExTRI2; PMID 16382134
- NR0B1 (nuclear receptor subfamily 0 group B member 1): ExTRI2; PMID 23589295
- TNFRSF11B (TNF receptor superfamily member 11b): ExTRI2; PMID 26521058
- DUSP1 (dual specificity phosphatase 1): ExTRI2 (4 up, 0 down); PMID 9280068, 11055544
- EDN1 (endothelin 1): ExTRI2; PMID 6552148
- FAM3B (FAM3 metabolism regulating signaling molecule B): ExTRI2; PMID 20638985
- CCL2 (C-C motif chemokine ligand 2): ExTRI2; PMID 20137666
- MYC (MYC proto-oncogene, bHLH transcription factor): ExTRI2 (4 up, 0 down); PMID 7208475, 26269183
- NRG1 (neuregulin 1): ExTRI2; PMID 33273014
- CD24 (CD24 molecule): ExTRI2; PMID 25694511
- IGF1 (insulin like growth factor 1): ExTRI2; PMID 20497147, 29300910
- SOX9 (SRY-box transcription factor 9): ExTRI2; PMID 37510994
- AGRP (agouti related neuropeptide): ExTRI2 (2 up, 0 down); PMID 28479249, 19933998, 28877477, 29712668
- GPER1 (G protein-coupled estrogen receptor 1): ExTRI2; PMID 27889612
- PHLPP1 (PH domain and leucine rich repeat protein phosphatase 1): ExTRI2; PMID 20089132
- MIR34A (microRNA 34a): ExTRI2; PMID 32056304
- TAT (tyrosine aminotransferase): ExTRI2 (3 up, 0 down); PMID 6142041, 2894848, 2864925
- GPRC6A (G protein-coupled receptor class C group 6 member A): ExTRI2; PMID 35313683
- NOTCH1 (notch receptor 1): ExTRI2; PMID 17922104
- ELK1 (ETS transcription factor ELK1): ExTRI2; PMID 34302794
- CEBPA (CCAAT enhancer binding protein alpha): ExTRI2; PMID 29474930
- PIK3CA (phosphatidylinositol-4,5-bisphosphate 3-kinase catalytic subunit alpha): ExTRI2 (2 up, 0 down); PMID 34884613
- STAT5A (signal transducer and activator of transcription 5A): ExTRI2 (3 up, 0 down); PMID 9122188, 12456798, 11279166
- ERCC2 (ERCC excision repair 2, TFIIH core complex helicase subunit): ExTRI2 (4 up, 0 down); PMID 10619408, 12706296
- BAX (BCL2 associated X, apoptosis regulator): ExTRI2; PMID 21671008
- CRK (CRK proto-oncogene, adaptor protein): ExTRI2; PMID 15522217
- SH2B2 (SH2B adaptor protein 2): ExTRI2; PMID 14690593, 10196204, 16168963
- YAP1 (Yes1 associated transcriptional regulator): ExTRI2; PMID 28360038
- SHC1 (SHC adaptor protein 1): ExTRI2 (2 up, 0 down); PMID 9498552, 7648365, 26874853, 11075717, 8939974, 9372969, 8626723, 7893993 and 1 more
- SREBF1 (sterol regulatory element binding transcription factor 1): ExTRI2; PMID 34791109, 22682225
- PDX1 (pancreatic and duodenal homeobox 1): ExTRI2 (2 up, 1 down); PMID 29587416, 14563207, 38027137
- SST (somatostatin): ExTRI2; PMID 2867847
- PRKD1 (protein kinase D1): ExTRI2; PMID 28360038
- PTPRD (protein tyrosine phosphatase receptor type D): ExTRI2; PMID 26079428
- PRRT2 (proline rich transmembrane protein 2): ExTRI2; PMID 10938109
- PPT1 (palmitoyl-protein thioesterase 1): ExTRI2; PMID 36324638
- KCND2 (potassium voltage-gated channel subfamily D member 2): ExTRI2 (2 up, 0 down); PMID 23066017, 27307045
- PCSK9 (proprotein convertase subtilisin/kexin type 9): ExTRI2 (2 up, 0 down); PMID 26023080, 6550709
- PIK3R1 (phosphoinositide-3-kinase regulatory subunit 1): ExTRI2 (6 up, 1 down); PMID 27199286, 34791109, 8276809, 11488908, 20854263, 1645354, 1385401, 1846534 and 4 more
- MAPK1 (mitogen-activated protein kinase 1): ExTRI2 (3 up, 1 down); PMID 1608472, 23048032, 22199371, 10746631, 11500939
- DEAF1 (DEAF1 transcription factor): ExTRI2; PMID 25187368
- ANGPT1 (angiopoietin 1): ExTRI2; PMID 34460911
- ADIPOQ (adiponectin, C1Q and collagen domain containing): ExTRI2 (5 up, 4 down); PMID 31012948, 26888756, 17325257, 22342226, 16524741, 27246738, 27207537, 16705075 and 1 more
- HCN4 (hyperpolarization activated cyclic nucleotide gated potassium channel 4): ExTRI2; PMID 37121973
- LGI1 (leucine rich glioma inactivated 1): ExTRI2; PMID 34401409
- CAV1 (caveolin 1): ExTRI2; PMID 30966770
- SCNN1A (sodium channel epithelial 1 subunit alpha): ExTRI2 (2 up, 1 down); PMID 23195676, 23558339
- TP63 (tumor protein p63): ExTRI2; PMID 36804595
- NPPA (natriuretic peptide A): ExTRI2; PMID 16828931
- SLC2A2 (solute carrier family 2 member 2): ExTRI2 (3 up, 0 down); PMID 29587416, 35313683, 29291420
- TWIST1 (twist family bHLH transcription factor 1): ExTRI2 (2 up, 0 down); PMID 27435064, 11323435
- SPHK1 (sphingosine kinase 1): ExTRI2; PMID 24422628
- PTK2B (protein tyrosine kinase 2 beta): ExTRI2; PMID 16574792, 9462837, 30199209
- RPS6KB1 (ribosomal protein S6 kinase B1): ExTRI2 (3 up, 0 down); PMID 16574792, 3530808, 8628319, 9372969, 17291499
- APOC3 (apolipoprotein C3): ExTRI2; PMID 21183731
- FOS (Fos proto-oncogene, AP-1 transcription factor subunit): ExTRI2 (2 up, 0 down); PMID 8939974
- PTBP1 (polypyrimidine tract binding protein 1): ExTRI2 (2 up, 0 down); PMID 30165730
- SLC2A3 (solute carrier family 2 member 3): ExTRI2; PMID 32733189
- PLD2 (phospholipase D2): ExTRI2; PMID 11042115
- VIM (vimentin): ExTRI2; PMID 27435064
- GAPDH (glyceraldehyde-3-phosphate dehydrogenase): ExTRI2; PMID 2413017
- SNAI2 (snail family transcriptional repressor 2): ExTRI2; PMID 27435064
- SERPINB5 (serpin family B member 5): ExTRI2 (2 up, 0 down); PMID 23675265, 16491398
- TUB (TUB bipartite transcription factor): ExTRI2; PMID 19251035
- PRKCD (protein kinase C delta): ExTRI2; PMID 29317261
- AQP7 (aquaporin 7): ExTRI2; PMID 35366004
- PRKAB1 (protein kinase AMP-activated non-catalytic subunit beta 1): ExTRI2; PMID 37460570
- AHR (aryl hydrocarbon receptor): ExTRI2; PMID 35149128
- NFATC1 (nuclear factor of activated T cells 1): ExTRI2; PMID 26343857
- SI (sucrase-isomaltase): ExTRI2; PMID 9585003
- CHRNA7 (cholinergic receptor nicotinic alpha 7 subunit): ExTRI2; PMID 37822109
- IRS1 (insulin receptor substrate 1): ExTRI2 (22 up, 2 down); PMID 14693698, 9498552, 1385403, 28380373, 7876259, 9128728, 7983795, 7648365 and 67 more
- PCK1 (phosphoenolpyruvate carboxykinase 1): ExTRI2; PMID 10866040, 21704145
- HK2 (hexokinase 2): ExTRI2; PMID 8663315
- FABP4 (fatty acid binding protein 4): ExTRI2; PMID 2684957, 8463311, 1648089, 29474930, 2775291
- BCAM (basal cell adhesion molecule (Lutheran blood group)): ExTRI2; PMID 36804595
- TIMP3 (TIMP metallopeptidase inhibitor 3): ExTRI2; PMID 16294222
- RAB5A (RAB5A, member RAS oncogene family): ExTRI2; PMID 24765621
- EGR1 (early growth response 1): ExTRI2 (3 up, 0 down); PMID 20929976, 8939974, 34302794
- CD247 (CD247 molecule): ExTRI2; PMID 29862308
- ADRB2 (adrenoceptor beta 2): ExTRI2; PMID 7592686, 8557631, 25401701
- GCK (glucokinase): ExTRI2 (3 up, 0 down); PMID 20929976, 14563207, 14691140, 7374442, 31882596
- SQSTM1 (sequestosome 1): ExTRI2; PMID 37094711
- PDE4D (phosphodiesterase 4D): ExTRI2; PMID 27815373
- IDE (insulin degrading enzyme): ExTRI2 (2 up, 0 down); PMID 15590928, 27730514
- IRS2 (insulin receptor substrate 2): ExTRI2 (11 up, 3 down); PMID 30451856, 9498552, 9833949, 8662806, 28380373, 19332049, 7559579, 22688912 and 25 more
- RASGRF1 (Ras protein specific guanine nucleotide releasing factor 1): ExTRI2; PMID 1599397
- NOS3 (nitric oxide synthase 3): ExTRI2 (2 up, 0 down); PMID 25533472, 12135947, 26914282
- AQP2 (aquaporin 2): ExTRI2; PMID 23195676
- SLC5A2 (solute carrier family 5 member 2): ExTRI2; PMID 30135311
- TAS2R63P (taste 2 receptor member 63, pseudogene): ExTRI2; PMID 30807642
- INS (insulin): ExTRI2 (10 up, 5 down); PMID 35313683, 9703324, 9660977, 18481944, 659629, 16099589, 3882498, 27141540 and 6 more
- SMAD3 (SMAD family member 3): ExTRI2; PMID 32424654
- PTBP2 (polypyrimidine tract binding protein 2): ExTRI2; PMID 25187368
- SLC16A3 (solute carrier family 16 member 3): ExTRI2; PMID 10554747
- NPY4R (neuropeptide Y receptor Y4): ExTRI2 (2 up, 0 down); PMID 8385127, 8593937
- ARRDC3 (arrestin domain containing 3): ExTRI2; PMID 32156724
- ERBB3 (erb-b2 receptor tyrosine kinase 3): ExTRI2; PMID 33273014
- LOXL2 (lysyl oxidase like 2): ExTRI2; PMID 28468951
- LDLR (low density lipoprotein receptor): ExTRI2; PMID 22426206
- ACSL6 (acyl-CoA synthetase long chain family member 6): ExTRI2 (2 up, 0 down); PMID 16428347
- PRKCG (protein kinase C gamma): ExTRI2; PMID 11266508
- AKT2 (AKT serine/threonine kinase 2): ExTRI2 (3 up, 0 down); PMID 24285683, 34791109, 12169445, 30098324, 20089132
- GLUL (glutamate-ammonia ligase): ExTRI2; PMID 16507892
- STAT5B (signal transducer and activator of transcription 5B): ExTRI2 (2 up, 0 down); PMID 12604355, 10830280, 11279166, 9428692, 9122188
- DLG4 (discs large MAGUK scaffold protein 4): ExTRI2; PMID 27693452
- GNRH1 (gonadotropin releasing hormone 1): ExTRI2; PMID 25780937
- IL10 (interleukin 10): ExTRI2; PMID 29715496
- PTPRN (protein tyrosine phosphatase receptor type N): ExTRI2; PMID 12351437
- VEGFD (vascular endothelial growth factor D): ExTRI2 (2 up, 0 down); PMID 27435064, 20154728
- CYP7A1 (cytochrome P450 family 7 subfamily A member 1): ExTRI2 (2 up, 0 down); PMID 26615883
- TXK (TXK tyrosine kinase): ExTRI2 (7 up, 0 down); PMID 10967116, 3034584, 2832148, 8670118, 22736795, 14986111
- IL6 (interleukin 6): ExTRI2; PMID 20137666
- MTOR (mechanistic target of rapamycin kinase): ExTRI2 (2 up, 0 down); PMID 37460570, 26497034, 20810672, 17291499
- AKT1 (AKT serine/threonine kinase 1): ExTRI2 (21 up, 4 down); PMID 7556070, 25536877, 26427440, 26561558, 29507656, 20154728, 30635783, 12198247 and 27 more
- CAT (catalase): ExTRI2; PMID 11850117
- HIF1A (hypoxia inducible factor 1 subunit alpha): ExTRI2; PMID 20154728
- SLC9C1 (solute carrier family 9 member C1): ExTRI2; PMID 10672002

Repressed targets (74):
- ACACA (acetyl-CoA carboxylase alpha): ExTRI2; PMID 30642871, 9624999
- ADAM17 (ADAM metallopeptidase domain 17): ExTRI2; PMID 16294222
- ALB (albumin): ExTRI2 (1 up, 1 down); PMID 26668316, 30644120
- ANGPTL8 (angiopoietin like 8): ExTRI2; PMID 24353178
- APOA1 (apolipoprotein A1): ExTRI2 (3 up, 1 down); PMID 27150392
- APOB (apolipoprotein B): ExTRI2; PMID 19421055
- APOM (apolipoprotein M): ExTRI2; PMID 16542871
- APP (amyloid beta precursor protein): ExTRI2; PMID 21238544, 15033922, 31501273
- ASCL1 (achaete-scute family bHLH transcription factor 1): ExTRI2; PMID 30316806
- ATM (ATM serine/threonine kinase): ExTRI2; PMID 19066635
- ATP2A3 (ATPase sarcoplasmic/endoplasmic reticulum Ca2+ transporting 3): ExTRI2; PMID 11101307
- AVP (arginine vasopressin): ExTRI2 (2 up, 1 down); PMID 25685696
- CCND1 (cyclin D1): ExTRI2; PMID 17510394, 20630061
- CCNG2 (cyclin G2): ExTRI2 (0 up, 2 down); PMID 24059861
- CD274 (CD274 molecule): ExTRI2; PMID 34202040, 37355721
- CDH1 (cadherin 1): ExTRI2 (0 up, 2 down); PMID 27435064, 34204674, 27096107
- CDKN1B (cyclin dependent kinase inhibitor 1B): ExTRI2 (0 up, 2 down); PMID 21190963, 26251471
- CDKN2A (cyclin dependent kinase inhibitor 2A): ExTRI2; PMID 35432205
- CFD (complement factor D): ExTRI2; PMID 2249632
- CNGA1 (cyclic nucleotide gated channel subunit alpha 1): ExTRI2; PMID 23032687
- CUL4B (cullin 4B): ExTRI2; PMID 35477094
- CYP2B6 (cytochrome P450 family 2 subfamily B member 6): ExTRI2; PMID 26994072
- CYP2E1 (cytochrome P450 family 2 subfamily E member 1): ExTRI2; PMID 11826398
- DGAT2 (diacylglycerol O-acyltransferase 2): ExTRI2; PMID 30642871
- ESR1 (estrogen receptor 1): ExTRI2; PMID 24498408
- FASN (fatty acid synthase): ExTRI2 (1 up, 2 down); PMID 30642871, 12807888, 27662905
- FOXM1 (forkhead box M1): ExTRI2; PMID 38027137
- FOXO1 (forkhead box O1): ExTRI2; PMID 16731820, 17210752, 28468951, 20501674, 9624999
- G6PC1 (glucose-6-phosphatase catalytic subunit 1): ExTRI2; PMID 26615883, 10866040, 30199209
- GCG (glucagon): ExTRI2 (3 up, 1 down); PMID 16027126, 19356716, 33839150, 30603330
- GGH (gamma-glutamyl hydrolase): ExTRI2; PMID 3082700
- GH1 (growth hormone 1): ExTRI2; PMID 23671263
- GHRL (ghrelin and obestatin prepropeptide): ExTRI2 (0 up, 2 down); PMID 22691550, 34473648
- GSK3B (glycogen synthase kinase 3 beta): ExTRI2 (1 up, 2 down); PMID 30635783, 18288891, 18768676, 20833131, 17986027, 30472148, 11500939, 35582969 and 2 more
- IFNG (interferon gamma): ExTRI2; PMID 7207621
- IGF1R (insulin like growth factor 1 receptor): ExTRI2 (1 up, 6 down); PMID 22128190, 26273523, 30635783, 20923959, 20924128, 26136493, 11163767, 33505018 and 1 more
- IGFBP1 (insulin like growth factor binding protein 1): ExTRI2 (0 up, 7 down); PMID 1690745, 17443310, 1719386, 8754754, 8636256, 7505466
- IGFBP5 (insulin like growth factor binding protein 5): ExTRI2; PMID 22287600
- JUN (Jun proto-oncogene, AP-1 transcription factor subunit): ExTRI2 (1 up, 1 down); PMID 15117549
- KCNA3 (potassium voltage-gated channel subfamily A member 3): ExTRI2; PMID 30083976
- KHDRBS1 (KH RNA binding domain containing, signal transduction associated 1): ExTRI2; PMID 12112020, 11604231, 10096784
- LEP (leptin): ExTRI2 (0 up, 3 down); PMID 35465110, 29300910, 15715521
- LEPR (leptin receptor): ExTRI2; PMID 29300910
- MAPK8 (mitogen-activated protein kinase 8): ExTRI2; PMID 32456175
- MEN1 (menin 1): ExTRI2; PMID 21693693
- MFN1 (mitofusin 1): ExTRI2; PMID 30084987
- MFN2 (mitofusin 2): ExTRI2; PMID 30084987
- NEUROD1 (neuronal differentiation 1): ExTRI2; PMID 38027137
- NGFR (nerve growth factor receptor): ExTRI2 (0 up, 2 down); PMID 27693452
- NPPC (natriuretic peptide C): ExTRI2; PMID 8674895
- NR1I3 (nuclear receptor subfamily 1 group I member 3): ExTRI2 (1 up, 1 down); PMID 26994072
- OLIG2 (oligodendrocyte transcription factor 2): ExTRI2; PMID 30316806
- PAX6 (paired box 6): ExTRI2 (1 up, 1 down); PMID 17545194, 27941241, 30316806
- PERP (p53 apoptosis effector related to PMP22): ExTRI2; PMID 26251471
- PIK3CG (phosphatidylinositol-4,5-bisphosphate 3-kinase catalytic subunit gamma): ExTRI2; PMID 25536877, 12198247
- PNPLA2 (patatin like domain 2, triacylglycerol lipase): ExTRI2; PMID 16380488
- POMC (proopiomelanocortin): ExTRI2 (3 up, 5 down); PMID 22319636, 35328354, 20948526, 19933998, 30230471, 28675783
- PPARG (peroxisome proliferator activated receptor gamma): ExTRI2; PMID 32821143, 12807888
- PPARGC1A (PPARG coactivator 1 alpha): ExTRI2 (1 up, 1 down); PMID 18579525, 30642871
- PTEN (phosphatase and tensin homolog): ExTRI2; PMID 23995781
- PTK2 (protein tyrosine kinase 2): ExTRI2 (1 up, 1 down); PMID 22179011, 8756634
- PTPN11 (protein tyrosine phosphatase non-receptor type 11): ExTRI2; PMID 8135823
- PTPRF (protein tyrosine phosphatase receptor type F): ExTRI2; PMID 9207225, 8995282
- RUNX2 (RUNX family transcription factor 2): ExTRI2 (1 up, 1 down); PMID 35313683, 20655471
- SCARB1 (scavenger receptor class B member 1): ExTRI2 (1 up, 1 down); PMID 25394660
- SF1 (splicing factor 1): ExTRI2; PMID 21642975
- TNF (tumor necrosis factor): ExTRI2 (0 up, 2 down); PMID 16294222, 37448347
- TNFSF11 (TNF superfamily member 11): ExTRI2; PMID 37448347
- TP53 (tumor protein p53): ExTRI2 (3 up, 1 down); PMID 21671008, 32637033, 26251471
- TUBB3 (tubulin beta 3 class III): ExTRI2; PMID 30316806
- TWIST2 (twist family bHLH transcription factor 2): ExTRI2; PMID 20655471
- UBTF (upstream binding transcription factor): ExTRI2; PMID 17145851, 17443674
- VCAM1 (vascular cell adhesion molecule 1): ExTRI2 (0 up, 2 down); PMID 37448347, 22199371
- ZEB1 (zinc finger E-box binding homeobox 1): ExTRI2 (1 up, 1 down); PMID 31408567, 27435064

Targets with no sign in the literature, given a positive sign by the database's default rules (73):
- ABCB4 (ATP binding cassette subfamily B member 4): ExTRI2; PMID 19049803
- AKT3 (AKT serine/threonine kinase 3): ExTRI2; PMID 30635783
- BAIAP2 (BAR/IMD domain containing adaptor protein 2): ExTRI2; PMID 11130076, 12421375, 12006592
- BLVRA (biliverdin reductase A): ExTRI2; PMID 30826467
- BRD7 (bromodomain containing 7): ExTRI2; PMID 37578842
- CD36 (CD36 molecule (CD36 blood group)): ExTRI2; PMID 16838191
- CHAT (choline O-acetyltransferase): ExTRI2; PMID 29055675
- CLDN5 (claudin 5): ExTRI2; PMID 30574832
- CLU (clusterin): ExTRI2; PMID 37143090
- CREBZF (CREB/ATF bZIP transcription factor): ExTRI2; PMID 26340929
- CS (citrate synthase): ExTRI2; PMID 2138652
- CTNNB1 (catenin beta 1): ExTRI2; PMID 30635783
- CXCL14 (C-X-C motif chemokine ligand 14): ExTRI2; PMID 37143090
- DNAH8 (dynein axonemal heavy chain 8): ExTRI2; PMID 2136726
- EGFR (epidermal growth factor receptor): ExTRI2; PMID 2808704
- EIF4EBP1 (eukaryotic translation initiation factor 4E binding protein 1): ExTRI2; PMID 17510394, 17291499
- ELAVL4 (ELAV like RNA binding protein 4): ExTRI2; PMID 35843356
- ENPP1 (ectonucleotide pyrophosphatase/phosphodiesterase 1): ExTRI2; PMID 19083193
- EPAS1 (endothelial PAS domain protein 1): ExTRI2; PMID 26432405
- ERG (ETS transcription factor ERG): ExTRI2; PMID 30165429
- FKBP5 (FKBP prolyl isomerase 5): ExTRI2; PMID 8090432
- FRS2 (fibroblast growth factor receptor substrate 2): ExTRI2; PMID 10650943
- FSHB (follicle stimulating hormone subunit beta): ExTRI2; PMID 25946091
- FYN (FYN proto-oncogene, Src family tyrosine kinase): ExTRI2; PMID 16574792
- GRB10 (growth factor receptor bound protein 10): ExTRI2; PMID 10871840
- GSR (glutathione-disulfide reductase): ExTRI2; PMID 8090432
- HK1 (hexokinase 1): ExTRI2; PMID 23993956
- HMGA1 (high mobility group AT-hook 1): ExTRI2; PMID 22355763, 30034366, 24367622, 29867121
- HNRNPU (heterogeneous nuclear ribonucleoprotein U): ExTRI2; PMID 2137339
- IARS1 (isoleucyl-tRNA synthetase 1): ExTRI2; PMID 9610485
- IGF2 (insulin like growth factor 2): ExTRI2; PMID 34408667
- IL4R (interleukin 4 receptor): ExTRI2; PMID 8124718
- INSRR (insulin receptor related receptor): ExTRI2; PMID 20536329, 10535406, 7835288
- IRF1 (interferon regulatory factor 1): ExTRI2; PMID 8637711
- IRS4 (insulin receptor substrate 4): ExTRI2; PMID 24567904, 16933034
- JAK2 (Janus kinase 2): ExTRI2; PMID 11596667
- KRAS (KRas proto-oncogene, GTPase): ExTRI2; PMID 33540559
- KRT34 (keratin 34): ExTRI2; PMID 2137339
- LARS1 (leucyl-tRNA synthetase 1): ExTRI2; PMID 37852413
- LCN2 (lipocalin 2): ExTRI2; PMID 30418175
- MAP2K7 (mitogen-activated protein kinase kinase 7): ExTRI2; PMID 21671008
- MAP3K5 (mitogen-activated protein kinase kinase kinase 5): ExTRI2; PMID 27643783
- MBP (myelin basic protein): ExTRI2; PMID 1715693
- MIR140 (microRNA 140): ExTRI2; PMID 32814161
- MYL4 (myosin light chain 4): ExTRI2; PMID 11163767
- MYOD1 (myogenic differentiation 1): ExTRI2; PMID 11163767
- MYOG (myogenin): ExTRI2; PMID 11163767
- NAT2 (N-acetyltransferase 2): ExTRI2; PMID 27705799
- NR3C1 (nuclear receptor subfamily 3 group C member 1): ExTRI2; PMID 8090432
- NR3C2 (nuclear receptor subfamily 3 group C member 2): ExTRI2; PMID 8090432
- PHIP (PHIP subunit of CUL4-Ring ligase complex): ExTRI2; PMID 11018022
- PHLPP2 (PH domain and leucine rich repeat protein phosphatase 2): ExTRI2; PMID 20089132
- PIK3CD (phosphatidylinositol-4,5-bisphosphate 3-kinase catalytic subunit delta): ExTRI2; PMID 20966354
- PPP1R9A (protein phosphatase 1 regulatory subunit 9A): ExTRI2; PMID 8347420
- PRKCZ (protein kinase C zeta): ExTRI2; PMID 16903823
- PTPN22 (protein tyrosine phosphatase non-receptor type 22): ExTRI2; PMID 18925540
- REN (renin): ExTRI2; PMID 2562912
- RNASE4 (ribonuclease A family member 4): ExTRI2; PMID 30418175
- RPS6 (ribosomal protein S6): ExTRI2; PMID 20833131
- SIRT1 (sirtuin 1): ExTRI2; PMID 33907035
- SNAI1 (snail family transcriptional repressor 1): ExTRI2; PMID 34204674
- SOCS1 (suppressor of cytokine signaling 1): ExTRI2; PMID 33540559
- STXBP3 (syntaxin binding protein 3): ExTRI2; PMID 24469400
- SYNCRIP (synaptotagmin binding cytoplasmic RNA interacting protein): ExTRI2; PMID 10764780
- SYP (synaptophysin): ExTRI2; PMID 26497034
- TBC1D1 (TBC1 domain family member 1): ExTRI2; PMID 31627187
- TBC1D4 (TBC1 domain family member 4): ExTRI2; PMID 23804653
- TGOLN2 (trans-golgi network protein 2): ExTRI2; PMID 9369226
- TIMM22 (translocase of inner mitochondrial membrane 22): ExTRI2; PMID 37852413
- TSC22D3 (TSC22 domain family member 3): ExTRI2; PMID 8090432
- TTPA (alpha tocopherol transfer protein): ExTRI2; PMID 8090432
- UCP1 (uncoupling protein 1): ExTRI2; PMID 32821143
- WNK1 (WNK lysine deficient protein kinase 1): ExTRI2; PMID 30410865
